Category: IRF2BP
Organism: Homo sapiens
Source: UniProt family, family

Members (3):
1. IRF2BP1, IRF2BP2, IRF2BPL